Pathway: 7,8-dihydroneopterin triphosphate biosynthesis
Organism: Burkholderia mallei (strain SAVP1)

Class: Cofactor biosynthesis

Sub-pathway: 7,8-dihydroneopterin triphosphate from GTP
Step 1 of 1: GTP cyclohydrolase FolE2, gene folE2 (BMASAVP1_1514), UniProt A1UYQ5, EC 3.5.4.16
  GTP + H2O = 7,8-dihydroneopterin 3'-triphosphate + formate + H(+) [RHEA:17473]
  Function: Converts GTP to 7,8-dihydroneopterin triphosphate.
  Evidence for the pathway: by sequence model
